Glycine, serine and threonine metabolism in an unnamed organism
Subsystem of iRhto1108C (BioModels MODEL2408140001), a genome-scale metabolic model of an unnamed organism. It holds 27 reactions and 29 genes.
The model assigns no subsystems; reactions are grouped by the KEGG pathway of their KEGG reaction, so a group may be only a fragment of its pathway.

reaction | equation | compartment | EC | gene rule | PMID
AACTOOR_c: Aminoacetone:oxygen oxidoreductase(deaminating)(flavin-containing) | aminoacetone + H2O + oxygen => hydrogen peroxide + methylglyoxal + ammonium | cytoplasm | 1.4.3.4 | - | -
ASPK_c: aspartate kinase | L-aspartate + ATP => 4-phospho-L-aspartate + ADP | cytoplasm | 2.7.2.4 | HOM3 | -
ASAD_c: aspartate-semialdehyde dehydrogenase | 4-phospho-L-aspartate + H+ + NADPH => L-aspartate 4-semialdehyde + NADP(+) + phosphate | cytoplasm | 1.2.1.11 | HOM2 | -
HSDy_c: homoserine dehydrogenase (NADP) | L-aspartate 4-semialdehyde + H+ + NADPH => L-homoserine + NADP(+) | cytoplasm | 1.1.1.3 | HOM6 or (HOM6 and rt8370) | -
HSK_c: homoserine kinase | ATP + L-homoserine => ADP + H+ + O-phospho-L-homoserine | cytoplasm | 2.7.1.39 | THR1 | -
THRS_c: threonine synthase | H2O + O-phospho-L-homoserine => phosphate + L-threonine | cytoplasm | 4.2.3.1 | THR4 | -
THRA_c: threonine aldolase | L-threonine => acetaldehyde + L-glycine | cytoplasm | 4.1.2.5 | GLY1 or rt7814 | -
GHMT2r_c: glycine hydroxymethyltransferase | L-serine + THF <=> L-glycine + H2O + 5,10-methylenetetrahydrofolate | cytoplasm | 2.1.2.1 | SHM2 | -
HSDx_c: homoserine dehydrogenase (NADH) | L-aspartate 4-semialdehyde + H+ + NADH => L-homoserine + NAD | cytoplasm | 1.1.1.3 | HOM6 or (HOM6 and rt8370) | -
GLYAT_c: Acetyl-CoA:glycine C-acetyltransferase | L-2-amino-3-oxobutanoate + CoA => acetyl-CoA + L-glycine | cytoplasm | 2.3.1.29 | - | - Closed in the default model.
THRA2_c: L-allo-threonine aldolase | L-allothreonine => acetaldehyde + L-glycine | cytoplasm | 4.1.2.48 | GLY1 | -
THRD_L_m: L-threonine deaminase | L-threonine => 2-oxobutanoate + ammonium | mitochondrion | 4.3.1.17 | ILV1 or rt0848 | -
GLYCK_c: Glycerate kinase | ATP + D-glycerate => 3-phosphoglycerate + ADP + H+ | cytoplasm | 2.7.1.31 | TDA10 | -
PGCD_c: phosphoglycerate dehydrogenase | 3-phosphoglycerate + NAD => 3-phospho-hydroxypyruvate + H+ + NADH | cytoplasm | 1.1.1.95 | SER33 or GOR1 or SER33,SER3 | -
PSERT_c: phosphoserine transaminase | 3-phospho-hydroxypyruvate + L-glutamate => 2-oxoglutarate + 3-phospho-serine | cytoplasm | 2.6.1.52 | SER1 | -
PSP_L_c: phosphoserine phosphatase (L-serine) | H2O + 3-phospho-serine => phosphate + L-serine | cytoplasm | 3.1.3.3 | GOR1 | -
CYSTS_c: cystathionine beta-synthase | L-homocysteine + L-serine => L-cystathionine + H2O | cytoplasm | 4.2.1.22 | CYS4 | -
CYSTGL_c: cystathionine g-lyase | L-cystathionine + H2O => 2-oxobutanoate + L-cysteine + ammonium | cytoplasm | 4.4.1.1 | CYS3 | -
TRPS1_c: tryptophan synthase (indoleglycerol phosphate) | 1-C-(indol-3-yl)glycerol 3-phosphate + L-serine => glyceraldehyde 3-phosphate + H2O + L-tryptophan | cytoplasm | 4.2.1.20 | TRP5 | -
SERD_L_c: L-serine deaminase | L-serine => ammonium + pyruvate | cytoplasm | 4.3.1.17 | rt0848 | -
PGM_c: phosphoglycerate mutase | 3-phosphoglycerate <=> 2-phospho-D-glyceric acid | cytoplasm | 5.4.2.1 | rt7057 or GPM1 | -
BETALDHx_x: betaine-aldehyde dehydrogenase (NAD) | betaine aldehyde + H2O + NAD => glycine betaine + 2 H+ + NADH | peroxisome | 1.2.1.8 | rt2053 | -
CHOLD_c: choline dehydrogenase | choline + NAD => betaine aldehyde + H+ + NADH | cytoplasm | 1.1.1.- | rt3274 or rt2848 | -
DAOgly_x: D-amino acid oxidase (glycine) | L-glycine + H2O + oxygen => glyoxylate + hydrogen peroxide + ammonium | peroxisome | 1.4.3.3 | rt3508 or rt7081 or rt7626 | -
PSSA_rm: PS synthase | CDP-diacylglycerol + L-serine => CMP + 2 H+ + Phosphatidyl-L-serine | endoplasmic reticulum membrane | 2.7.8.8 | CHO1 | -
GHMT2r_m: glycine hydroxymethyltransferase | L-serine + THF <=> L-glycine + H2O + 5,10-methylenetetrahydrofolate | mitochondrion | 2.1.2.1 | unknown gene | -
ALAS_m: 5-aminolevulinate synthase | L-glycine + H+ + succinyl-CoA => 5-aminolevulinate + CO2 + CoA | mitochondrion | 2.3.1.37 | HEM1 | -